# cathepsin Z
Class: enzyme
Family: C1: Papain
Genes: human CTSZ; mouse Ctsz; rat Ctsz

Ligands:
1. odanacatib (inhibitor, inhibition; pIC50 8.0; human; PMID 18226527)